Organism: Homo sapiens
Source: DisGeNet, disease

Members (2):
- GNPTAB, MCOLN1

Category: Pseudo-Hurler Polydystrophy